Phosphorylated protein kinase C-like 1 (Protein kinase C-like 1, PKC1, UniProt P24583)

Organism: Saccharomyces cerevisiae S288C
Modifications: Phosphate on PKC1
EC: 2.7.11.13

Function
Protein serine/threonine kinase; essential for cell wall remodeling during growth; localized to sites of polarized growth and the mother-daughter bud neck; homolog of the alpha, beta, and gamma isoforms of mammalian protein kinase C (PKC). - Yeast Genome

Regulation
Serine/threonine-protein kinase PKH1 activates (+) Phosphorylated protein kinase C-like 1
Serine/threonine-protein kinase PKH2 activates (+) Phosphorylated protein kinase C-like 1
Serine/threonine-protein kinase PKH3 activates (+) Phosphorylated protein kinase C-like 1